Pathway figure: ʟ-Ornithine biosynthesis metabolic pathways in C
Paper: Optimization of ʟ-ornithine production in recombinant Corynebacterium glutamicum S9114 by cg3035 overexpression and manipulating the central metabolic pathway. Bin Zhang, et al. Microb Cell Fact. 2018;17:91. PMC6001011, F1
Text mining of the figure suggests these Homo sapiens genes: SDHD, BGN, GPI, PGPEP1, DECR1, PFKL, PFKM, PFKP, SOD1, SOD2, SOD3, ESCO2, TKT, DDR2, TALDO1, LRSAM1, TAAR1, ATP2B3, RASA1, RGS6, CAT, CRAT, GLYAT, PHKA2, TNK2, F11, PTCRA, GLUD1, UGDH, H6PD, CRYL1, ATP8A2, WDTC1

Caption: ʟ-Ornithine biosynthesis metabolic pathways in C. glutamicum and strategies to improve ʟ-ornithine accumulation. The red × represented this pathways were inactivated. The blue font and arrows represented that pathways were attenuated. The green font and arrows indicated that pathways were overexpressed. The genes encoding enzymes involved in catalytically relevant reactions. pgi, encodes glucose-6-phosphate isomerase; zwf, encodes glucose-6-phosphate dehydrogenase; pgl, encodes 6-phosphogluconolactonase; tkt, encodes transketolase; tal, encodes transaldolase; opcA, encodes the putative glucose-6-phosphate dehydrogenase assembly protein; pfkA, encodes ATP-dependent phosphofructokinase; gap, encodes glyceraldehyde 3-phosphate dehydrogenase; pyk, encodes pyruvate kinase; pta, encodes phosphotransacetylase; ackA, encodes acetate kinase; cat, encodes succinyl-CoA:acetate CoA-transferase; ncgl2228, encodes a putative branched amino acid transporter protein; odhA, encodes a subunit of 2-ketoglutarate dehydrogenase; gdh, encodes glutamate dehydrogenase; ncgl1221, encodes glutamate transporter; proB, encodes gamma-glutamate kinase; cg3035, encodes N-acetylglutamate synthase; argB, encodes N-acetylglutamate kinase; argC, encodes N-acetyl-gamma-glutamylphosphate reductase; argD, encodes acetylornithine aminotransferase; argF, encodes ornithine carbamoyltransferase; argJ, encodes ornithine acetyltransferase; argR, encodes arginine repressor; lysE, encodes lysing transporter
